OptFlux repository model iCyn731: Propanoate metabolism
Organism: an organism that the file does not name
2 reactions and 2 genes.
The model file names no subsystems; reactions are grouped by the subsystem or pathway that their identifiers have in BiGG, VMH, KEGG or MetaCyc, so a group may be only a fragment of its pathway.

1. acetyl-CoA:phosphate acetyltransferase (rxn00670), EC 2.3.1.8
   Phosphate + Propionyl-CoA => CoA + Propionyl phosphate  (cytosol)
   Genes: Cyan7425_4480

2. ATP:acetate phosphotransferase (rxn00985), EC 2.7.2.1
   ATP + Propionate <=> ADP + Propionyl phosphate  (cytosol)
   Genes: Cyan7425_2207